diaph2 (ZFIN:ZDB-GENE-090115-1)
Organism: Danio rerio
Type: Gene Ontology causal activity model

Annotated activities:
- diaph2 acts causally upstream of or within actin filament polymerization [PMID 18941507]
- diaph2 acts causally upstream of or within convergent extension involved in gastrulation [PMID 18941507]
- diaph2 acts causally upstream of or within regulation of small GTPase mediated signal transduction [PMID 26086034]
- diaph2 acts causally upstream of or within epiboly involved in gastrulation with mouth forming second [PMID 18941507]
- diaph2 acts causally upstream of or within establishment of mitotic spindle localization [PMID 23201782]
- diaph2 acts causally upstream of or within cell migration involved in gastrulation [PMID 18941507]